Pdlim1 (MGI:MGI:1860611)
Organism: Mus musculus
Type: Gene Ontology causal activity model

Annotated activities:
- Pdlim1 acts causally upstream of or within regulation of transcription by RNA polymerase II [direct assay: PMID 12464179]
- Pdlim1 has protein binding; input Pitx2 [physical interaction: PMID 12464179]
- Pdlim1 has transcription coactivator activity [direct assay: PMID 12464179]
Other statements:
- Pdlim1 (part of transcription regulator complex) [direct assay: PMID 12464179]